UDP-perosamine 4-acetyltransferase
KEGG ortholog K13006
Symbol: wbqR
EC: 2.3.1.-
